L-Histidinol (cpd00641) in ModelSEED biochemistry

formula C6H13N3O, charge 2, mass 142.0; SMILES [NH3+][C@H](CO)Cc1c[nH]c[nH+]1; InChIKey ZQISRDCJNBUVMM-YFKPBYRVSA-P

Synonyms: (2S)-1-hydroxy-3-(1H-imidazol-4-yl)propan-2-aminium; L-histidinol cation; histidinol; histidol

KEGG C00860; MetaCyc HISTIDINOL; ChEBI 57699; BiGG histd

Formed in:
- H2O + H+ + L-histidinol-phosphate => Phosphate + L-Histidinol (rxn02160, EC 3.1.3.15)
- H2O + Histidonol Phosphate <=> Phosphate + L-Histidinol (rxn34000, EC 3.1.3.15)
Consumed in:
- H2O + 2 NAD + L-Histidinol <=> 2 NADH + 6 H+ + L-Histidine (rxn00859, EC 1.1.1.23)
- NAD + L-Histidinol <=> NADH + 3 H+ + L-Histidinal (rxn02159, EC 1.1.1.23)
- H2O + 2 NAD + L-Histidinol <=> 2 NADH + 6 H+ + Histidine (rxn34001, EC 1.1.1.23)